Caption: Shifts in principal plant metabolites and metabolic pathways in response to increased N loads reported in eight ecometabolomic studies. The numbers within the squares are the numbers of reports describing changes in photosynthetic tissue metabolite concentration and/or pathway activity under higher N loads. Red numbers within red squares indicate significant increases; black numbers within black squares indicate significant decreases. Red arrows indicate upregulation of the metabolic pathway. Blue arrows indicate downregulation of the metabolic pathway.
Paper: Ecometabolomics for a Better Understanding of Plant Responses and Acclimation to Abiotic Factors Linked to Global Change. Jordi Sardans, et al. Metabolites. 2020 Jun;10(6):239. PMC7345909, F4
Pathway figure: Shifts in principal plant metabolites and metabolic pathways in response to increased N loads reported in eight ecometabolomic studies
